Complex Alcohol Metabolism in Saccharomyces cerevisiae
Subsystem of Szappanos2011_GeneticInteractionNetwork_YeastMetabolism (BioModels MODEL1107190000), a genome-scale metabolic model of Saccharomyces cerevisiae. It holds 27 reactions and 18 genes.

- 3 Carboxy 2 hydroxy 4 methylpentanoate + S Adenosyl L methionine → 3 isopropylmalate methyl ester + S Adenosyl L homocysteine in the cytosol. 3 Isopropylmalate 3 methyltransferase (EC 2.1.1.145), encoded by TMT1.
- 3 Methyl 2 oxobutanoate + H → 2 methylpropanal + CO2 in the cytosol. 3 Methyl 2 oxobutanoate decarboxylase (EC 4.1.1.72), encoded by PDC5 or PDC1 or (PDC6 and PDC6).
- 2 methylpropanal + H + Nicotinamide adenine dinucleotide reduced → isobutyl alcohol + NAD+ in the cytosol. aldehyde dehydrogenase isobutyl alcohol NAD (EC 1.1.1.1), encoded by ADH4 or ADH5 or SFA1 or ADH1 or ADH2.
- Acetyl CoA + isobutyl alcohol → CoA + isobutyl acetate in the cytosol. Alcohol Acetyltransferase isobutyl alcohol (EC 2.3.1.84), encoded by ATF1 or ATF2.
- H2O + isobutyl acetate → Acetate + H + isobutyl alcohol in the cytosol. Isobutyl acetate hydrolyzing esterase (EC 3.1), encoded by IAH1.
- 2 methylpropanal + H + Nicotinamide adenine dinucleotide phosphate reduced → isobutyl alcohol + NADP+ in the cytosol. aldehyde dehydrogenase isobutyl alcohol NADP (EC 1.1.1, 1.1.1.1, 1.1.1.21), encoded by CSG2 or ADH6.
- S 3 Methyl 2 oxopentanoate + H → 2 methylbutyraldehyde + CO2 in the cytosol. 3 Methyl 2 oxopentanoate decarboxylase (EC 4.1.1.72), encoded by PDC1 or THI3 or PDC5 or PDC6 or ARO10.
- 2 methylbutyraldehyde + H + Nicotinamide adenine dinucleotide reduced → 2 methyl 1 butanol + NAD+ in the cytosol. aldehyde dehydrogenase 2 methylbutanol NAD (EC 1.1.1.1, 1.1.1.2), encoded by ADH5 or ADH2 or SFA1 or ADH4 or ADH1.
- 2 methyl 1 butanol + Acetyl CoA → 2 methylbutyl acetate + CoA in the cytosol. Alcohol Acetyltransferase 2 methylbutanol (EC 2.3.1.84), encoded by ATF1 or ATF2.
- 2 methylbutyraldehyde + H + Nicotinamide adenine dinucleotide phosphate reduced → 2 methyl 1 butanol + NADP+ in the cytosol. aldehyde dehydrogenase 2 methylbutanol NADP (EC 1.1.1.2, 1.1.1.21), encoded by YPR1 or ADH6 or CSG2.
- 4 Methyl 2 oxopentanoate + H → 3 Methylbutanal + CO2 in the cytosol. 4 Methyl 2 oxopentanoate decarboxylase (EC 4.1.1.1), encoded by THI3 or ARO10.
- 3 Methylbutanal + H + Nicotinamide adenine dinucleotide reduced → Isoamyl alcohol + NAD+ in the cytosol. aldehyde dehydrogenase isoamyl alcohol NAD (EC 1.1.1.1, 1.1.1.265), encoded by SFA1 or ADH4 or ADH2 or ADH1 or ADH5.
- Acetyl CoA + Isoamyl alcohol → CoA + isoamyl acetate in the cytosol. Alcohol Acetyltransferase isoamyl alcohol (EC 2.3.1.84), encoded by ATF1 or ATF2.
- H2O + isoamyl acetate → Acetate + H + Isoamyl alcohol in the cytosol. Isoamyl acetate hydrolyzing esterase (EC 3.1), encoded by IAH1.
- 3 Methylbutanal + H + Nicotinamide adenine dinucleotide phosphate reduced → Isoamyl alcohol + NADP+ in the cytosol. aldehyde dehydrogenase isoamyl alcohol NADP (EC 1.1.1.265), encoded by ADH6 or CSG2.
- 2 methylbutyraldehyde + H + Nicotinamide adenine dinucleotide reduced → 2 methyl 1 butanol + NAD+ in the mitochondria. aldehyde dehydrogenase 2 methylbutanol NAD mitochondrial (EC 1.1.1.1, 1.1.1.2), encoded by ADH3.
- 2 methylpropanal + H + Nicotinamide adenine dinucleotide reduced → isobutyl alcohol + NAD+ in the mitochondria. aldehyde dehydrogenase isobutyl alcohol NAD mitochondrial (EC 1.1.1.1), encoded by ADH3.
- 3 Methylbutanal + H + Nicotinamide adenine dinucleotide reduced → Isoamyl alcohol + NAD+ in the mitochondria. aldehyde dehydrogenase isoamyl alcohol NAD mitochondrial (EC 1.1.1.1, 1.1.1.265), encoded by ADH3.
- H + Nicotinamide adenine dinucleotide reduced + Phenylacetaldehyde → 2 phenylethanol + NAD+ in the mitochondria. aldehyde dehydrogenase 2 phenylethanol NAD mitochondrial (EC 1.1.1.1, 1.1.1.90), encoded by ADH3.
- H + Indole 3 acetaldehyde + Nicotinamide adenine dinucleotide reduced → Indole 3 ethanol + NAD+ in the cytosol. aldehyde dehydrogenase tryptophol NAD (EC 1.1.1.190), encoded by ADH4 or SFA1 or ADH2 or ADH5 or ADH1.
- H + Indole 3 acetaldehyde + Nicotinamide adenine dinucleotide reduced → Indole 3 ethanol + NAD+ in the mitochondria. aldehyde dehydrogenase tryptophol NAD mitochondrial (EC 1.1.1.190), encoded by ADH3.
- H + Phenylpyruvate → CO2 + Phenylacetaldehyde in the cytosol. Phenylpyruvate decarboxylase (EC 4.1.1.-, 4.1.1.43), encoded by PDC1 or PDC5 or PDC6 or ARO10.
- H + Nicotinamide adenine dinucleotide reduced + Phenylacetaldehyde → 2 phenylethanol + NAD+ in the cytosol. aldehyde dehydrogenase 2 phenylethanol NAD (EC 1.1.1.1, 1.1.1.90), encoded by ADH4 or ADH2 or SFA1 or ADH1 or ADH5.
- 2 phenylethanol + Acetyl CoA → CoA + Phenethyl acetate in the cytosol. Alcohol Acetyltransferase Phenylethanol alcohol (EC 2.3.1.84), encoded by ATF1 or ATF2.
- H + Nicotinamide adenine dinucleotide phosphate reduced + Phenylacetaldehyde → 2 phenylethanol + NADP+ in the cytosol. aldehyde dehydrogenase 2 phenylethanol NADP (EC 1.1.1, 1.1.1.21), encoded by ADH6 or CSG2.
- Acetic ester + H2O → Acetate + Ethanol + H in the cytosol. Ethyl acetate hydrolyzing esterase, encoded by IAH1.
- Acetyl CoA + Ethanol → Acetic ester + CoA in the cytosol. Alcohol Acetyltransferase ethanol (EC 2.3.1.84), encoded by ATF1 or ATF2.

Genes: TMT1, PDC5, PDC1, PDC6, THI3, ARO10, IAH1, ADH5, ADH2, SFA1, ADH4, ADH1, ADH3, YPR1, ADH6, CSG2, ATF1, ATF2